Candidate Homo sapiens genes, from OCR of the figure and alias matching: ANO6, SMAD2, SMAD3, CDH1

Caption: Proposed role of ANO6 in CRC under high-glucose conditions in the presence of CML. High glucose and CML synergistically enhance ANO6 expression in CRC cells. Increased ANO6 activity promotes activation of the Smad2/3 signaling pathway and downregulation of E-cadherin, thereby facilitating EMT. In parallel, high glucose suppresses ANO6-associated pyroptotic signaling, contributing to enhanced cell survival. Collectively, these molecular events promote CRC cell proliferation, increased migratory capacity, spheroid outgrowth, and tumor progression under hyperglycemic conditions
Paper: High glucose enhances Nε-(carboxymethyl)lysine (CML)-induced colorectal cancer progression via the ANO6/Smad2/3-E-cadherin signaling. Podchanart Wanitchakool, et al. Sci Rep. 2026;16(NA). PMC13276048, F9
Pathway figure: Proposed role of ANO6 in CRC under high-glucose conditions in the presence of CML
